Pathway: pyridoxal 5'-phosphate salvage
Organism: Escherichia coli (strain ATCC 8739 / DSM 1576 / NBRC 3972 / NCIMB 8545 / WDCM 00012 / Crooks)

Class: Cofactor metabolism

Sub-pathway: pyridoxal 5'-phosphate from pyridoxal
Step 1 of 1: Pyridoxine/pyridoxal/pyridoxamine kinase, gene pdxK (EcolC_1260), UniProt B1IX53, EC 2.7.1.35
  pyridoxal + ATP = pyridoxal 5'-phosphate + ADP + H(+) [RHEA:10224]
  pyridoxine + ATP = pyridoxine 5'-phosphate + ADP + H(+) [RHEA:25108]
  pyridoxamine + ATP = pyridoxamine 5'-phosphate + ADP + H(+) [RHEA:25104]
  Cofactors: Mg(2+)
  Evidence for the pathway: by sequence model

Sub-pathway: pyridoxamine 5'-phosphate from pyridoxamine
Step 1 of 1: Pyridoxine/pyridoxal/pyridoxamine kinase, gene pdxK (EcolC_1260), UniProt B1IX53, EC 2.7.1.35
  pyridoxal + ATP = pyridoxal 5'-phosphate + ADP + H(+) [RHEA:10224]
  pyridoxine + ATP = pyridoxine 5'-phosphate + ADP + H(+) [RHEA:25108]
  pyridoxamine + ATP = pyridoxamine 5'-phosphate + ADP + H(+) [RHEA:25104]
  Cofactors: Mg(2+)
  Function: B6-vitamer kinase involved in the salvage pathway of pyridoxal 5'-phosphate (PLP). Catalyzes the phosphorylation of pyridoxine (PN), pyridoxal (PL), and pyridoxamine (PM), forming their respective 5'-phosphorylated esters, i.e. PNP, PLP and PMP.
  Evidence for the pathway: by sequence model

Sub-pathway: pyridoxal 5'-phosphate from pyridoxamine 5'-phosphate
Step 1 of 1: Pyridoxine/pyridoxamine 5'-phosphate oxidase, gene pdxH (EcolC_1991), UniProt B1IQB6, EC 1.4.3.5
  pyridoxamine 5'-phosphate + O2 + H2O = pyridoxal 5'-phosphate + H2O2 + NH4(+) [RHEA:15817]
  pyridoxine 5'-phosphate + O2 = pyridoxal 5'-phosphate + H2O2 [RHEA:15149]
  Cofactors: FMN
  Function: Catalyzes the oxidation of either pyridoxine 5'-phosphate (PNP) or pyridoxamine 5'-phosphate (PMP) into pyridoxal 5'-phosphate (PLP).
  Evidence for the pathway: by sequence model

Sub-pathway: pyridoxine 5'-phosphate from pyridoxine
Step 1 of 1: Pyridoxine/pyridoxal/pyridoxamine kinase, gene pdxK (EcolC_1260), UniProt B1IX53, EC 2.7.1.35
  pyridoxal + ATP = pyridoxal 5'-phosphate + ADP + H(+) [RHEA:10224]
  pyridoxine + ATP = pyridoxine 5'-phosphate + ADP + H(+) [RHEA:25108]
  pyridoxamine + ATP = pyridoxamine 5'-phosphate + ADP + H(+) [RHEA:25104]
  Cofactors: Mg(2+)
  Function: B6-vitamer kinase involved in the salvage pathway of pyridoxal 5'-phosphate (PLP). Catalyzes the phosphorylation of pyridoxine (PN), pyridoxal (PL), and pyridoxamine (PM), forming their respective 5'-phosphorylated esters, i.e. PNP, PLP and PMP.
  Evidence for the pathway: by sequence model

Sub-pathway: pyridoxal 5'-phosphate from pyridoxine 5'-phosphate
Step 1 of 1: Pyridoxine/pyridoxamine 5'-phosphate oxidase, gene pdxH (EcolC_1991), UniProt B1IQB6, EC 1.4.3.5
  pyridoxamine 5'-phosphate + O2 + H2O = pyridoxal 5'-phosphate + H2O2 + NH4(+) [RHEA:15817]
  pyridoxine 5'-phosphate + O2 = pyridoxal 5'-phosphate + H2O2 [RHEA:15149]
  Cofactors: FMN
  Function: Catalyzes the oxidation of either pyridoxine 5'-phosphate (PNP) or pyridoxamine 5'-phosphate (PMP) into pyridoxal 5'-phosphate (PLP).
  Evidence for the pathway: by sequence model
